Basal body;Cytokinetic bridge;Mitotic spindle
Organism: Homo sapiens
Source: HPA subcellular, additional location

Members (3):
ARL15, DNAH2, HAUS3